3-deoxy-D-manno-octulosonate biosynthesis in Aquifex aeolicus (strain VF5)

Class: Carbohydrate biosynthesis

Sub-pathway: 3-deoxy-D-manno-octulosonate from D-ribulose 5-phosphate
Step 2 of 3: 2-dehydro-3-deoxyphosphooctonate aldolase, gene kdsA (aq_085), UniProt O66496, EC 2.5.1.55
  D-arabinose 5-phosphate + phosphoenolpyruvate + H2O = 3-deoxy-alpha-D-manno-2-octulosonate-8-phosphate + phosphate [RHEA:14053]
  Location: Cytoplasm
